# Al-Gazali syndrome
KEGG disease H02436
Category: Congenital malformation

Al-Gazali syndrome (ALGAZ) is characterized by multiple skeletal abnormalities with anterior segment anomalies of the eye and early lethality. Pathogenic variants in B3GALT6 have been reported to cause ALGAZ. This gene encodes  an essential component of the glycosaminoglycan synthesis pathway.

## Genes
* B3GALT6 (beta-1,3-galactosyltransferase 6)

## Pathways
* Glycosaminoglycan biosynthesis - chondroitin sulfate / dermatan sulfate (hsa00532)
* Glycosaminoglycan biosynthesis - heparan sulfate / heparin (hsa00534)

## Classification
* Human diseases in ICD-11 classification > 20 Developmental anomalies > Multiple developmental anomalies or syndromes > LD24  Syndromes with skeletal anomalies as a major feature

## Cross-references
* ICD-11: LD24.61
* MeSH: C536817
* OMIM: 609465

## References
* Ben-Mahmoud A et al. A B3GALT6 variant in patient originally described as Al-Gazali syndrome and implicating the endoplasmic reticulum quality control in the mechanism of some beta3GalT6-pathy mutations. Clin Genet 93:1148-1158 (2018) doi:10.1111/cge.13236
* Thong MK et al. Further delineation of Al-Gazali syndrome (multiple skeletal abnormalities with anterior segment anomalies of the eye and early lethality) in a Malaysian family. Clin Dysmorphol 14:1-5 (2005) doi:10.1097/00019605-200501000-00001
